sulforaphane (part 3 of 3)
Mus musculus, Comparative Toxicogenomics Database, MeSH C016766

- [sulforaphane affects the susceptibility to Oxygen] which affects the expression of SLC37A3 mRNA (PMID 30529165)
- sulforaphane inhibits the reaction [Busulfan results in decreased expression of SLC40A1 protein] (PMID 32416107)
- sulforaphane inhibits the reaction [Lipopolysaccharides results in decreased expression of SLC40A1 mRNA] (PMID 21303654)
- [sulforaphane affects the susceptibility to Oxygen] which affects the expression of SNAPC3 mRNA (PMID 30529165)
- [sulforaphane affects the susceptibility to Oxygen] which affects the expression of SNAPIN mRNA (PMID 30529165)
- [sulforaphane affects the susceptibility to Oxygen] which affects the expression of SND1 mRNA (PMID 30529165)
- sulforaphane inhibits the reaction [[Streptozocin co-treated with Dietary Fats] results in decreased expression of SOD1 mRNA] (PMID 24707343)
- sulforaphane inhibits the reaction [[Streptozocin co-treated with Dietary Fats] results in decreased expression of SOD1 protein] (PMID 24707343)
- sulforaphane inhibits the reaction [Oxygen deficiency results in decreased expression of SOD2 mRNA] (PMID 30096613)
- sulforaphane inhibits the reaction [Oxygen deficiency results in decreased expression of SOD2 protein] (PMID 30096613)
- sulforaphane inhibits the reaction [bisphenol A results in increased expression of SREBF1 mRNA] (PMID 36670177)
- [sulforaphane affects the susceptibility to Oxygen] which affects the expression of SRGN mRNA (PMID 30529165)
- [sulforaphane affects the susceptibility to Oxygen] which affects the expression of STAB1 mRNA (PMID 30529165)
- [sulforaphane affects the susceptibility to Oxygen] which affects the expression of STX12 mRNA (PMID 30529165)
- [sulforaphane affects the susceptibility to Oxygen] which affects the expression of SUPT20 mRNA (PMID 30529165)
- [sulforaphane affects the susceptibility to Oxygen] which affects the expression of SYNGR2 mRNA (PMID 30529165)
- [sulforaphane affects the susceptibility to Oxygen] which affects the expression of TBL3 mRNA (PMID 30529165)
- sulforaphane inhibits the reaction [[Streptozocin co-treated with Dietary Fats] results in increased expression of TGFB1 protein] (PMID 24707343)
- sulforaphane inhibits the reaction [Streptozocin results in increased expression of TGFB1 protein] (PMID 24967692)
- sulforaphane inhibits the reaction [Oxidopamine results in decreased expression of TH protein] (PMID 23518299)
- sulforaphane inhibits the reaction [Trichloroethylene results in increased expression of TLR4 protein] (PMID 33007382)
- [sulforaphane affects the susceptibility to Oxygen] which affects the expression of TMEM160 mRNA (PMID 30529165)
- [sulforaphane affects the susceptibility to Oxygen] which affects the expression of TMEM9B mRNA (PMID 30529165)
- sulforaphane inhibits the reaction [cyanoginosin LR results in increased expression of TNF mRNA] (PMID 21684301)
- sulforaphane inhibits the reaction [Dinitrochlorobenzene results in increased expression of TNF mRNA] (PMID 34651546)
- sulforaphane inhibits the reaction [Dinitrochlorobenzene results in increased expression of TNF protein] (PMID 34651546)
- sulforaphane inhibits the reaction [[Streptozocin co-treated with Dietary Fats] results in increased expression of TNF protein] (PMID 24707343)
- sulforaphane inhibits the reaction [Trichloroethylene results in increased expression of TNF mRNA] (PMID 33930529)
- [sulforaphane affects the susceptibility to Oxygen] which affects the expression of TPM4 mRNA (PMID 30529165)
- [sulforaphane affects the susceptibility to Oxygen] which affects the expression of TRMT13 mRNA (PMID 30529165)
- sulforaphane inhibits the reaction [TRP53 gene mutant form results in decreased susceptibility to Doxorubicin] (PMID 16843502, 17404018)
- sulforaphane inhibits the reaction [TRP53 gene polymorphism results in decreased susceptibility to Doxorubicin] (PMID 16843502)
- [sulforaphane affects the susceptibility to Oxygen] which affects the expression of UBE2D3 mRNA (PMID 30529165)
- [sulforaphane affects the susceptibility to Oxygen] which affects the expression of UBXN2A mRNA (PMID 30529165)
- [sulforaphane co-treated with dibenzoylmethane] results in increased expression of UGT2B5 mRNA (PMID 17942926)
- [sulforaphane affects the susceptibility to Oxygen] which affects the expression of USP12 mRNA (PMID 30529165)
- [sulforaphane affects the susceptibility to Oxygen] which affects the expression of USP5 mRNA (PMID 30529165)
- sulforaphane inhibits the reaction [Oxygen deficiency results in increased expression of VCAM1 protein] (PMID 30096613)
- sulforaphane inhibits the reaction [[Streptozocin co-treated with Dietary Fats] results in increased expression of VCAM1 protein] (PMID 24707343)
- sulforaphane promotes the reaction [Oxygen results in increased expression of VDAC1 protein] (PMID 30529165)
- [sulforaphane affects the susceptibility to Oxygen] which affects the expression of WASF2 mRNA (PMID 30529165)
- [sulforaphane affects the susceptibility to Oxygen] which affects the expression of WDR3 mRNA (PMID 30529165)
- [sulforaphane affects the susceptibility to Oxygen] which affects the expression of WDR75 mRNA (PMID 30529165)
- sulforaphane inhibits the reaction [bisphenol A results in increased expression of XBP1 protein alternative form] (PMID 36670177)
- [sulforaphane affects the susceptibility to Oxygen] which affects the expression of YARS1 mRNA (PMID 30529165)
- [sulforaphane affects the susceptibility to Oxygen] which affects the expression of ZC3H4 mRNA (PMID 30529165)
- [sulforaphane affects the susceptibility to Oxygen] which affects the expression of ZDHHC16 mRNA (PMID 30529165)
- [sulforaphane affects the susceptibility to Oxygen] which affects the expression of ZER1 mRNA (PMID 30529165)
- [sulforaphane affects the susceptibility to Oxygen] which affects the expression of ZFP101 mRNA (PMID 30529165)
- [sulforaphane affects the susceptibility to Oxygen] which affects the expression of ZFP810 mRNA (PMID 30529165)
- [sulforaphane affects the susceptibility to Oxygen] which affects the expression of ZMAT3 mRNA (PMID 30529165)
- [sulforaphane affects the susceptibility to Oxygen] which affects the expression of ZSCAN5B mRNA (PMID 30529165)
- [sulforaphane affects the susceptibility to Oxygen] which affects the expression of ZWINT mRNA (PMID 30529165)
- [sulforaphane affects the susceptibility to Oxygen] which affects the expression of ZXDA mRNA (PMID 30529165)

Effects on cell and tissue processes:
- 2-(4-morpholinyl)-8-phenyl-4H-1-benzopyran-4-one inhibits the reaction [sulforaphane results in increased activation of protein kinase B activity], in Myocytes, Cardiac, Cells, Cultured (PMID 29353218)
- sulforaphane results in increased activation of protein kinase B activity, in Heart (PMID 29353218)
- sulforaphane results in increased activation of protein kinase B activity, in Myocytes, Cardiac, Cells, Cultured (PMID 29353218)
- sulforaphane inhibits the reaction [Oxidopamine results in increased apoptotic DNA fragmentation], in Substantia Nigra (PMID 23518299)
- sulforaphane inhibits the reaction [Ethanol results in increased apoptotic nuclear changes], in Neural Crest, Cell Line (PMID 29069573)
- sulforaphane affects the reaction [Cadmium results in increased apoptotic process], in Testis, Cell Line, Transformed (PMID 30717178)
- sulforaphane inhibits the reaction [Cadmium results in increased apoptotic process], in Sertoli Cells, Cell Line, Transformed (PMID 30029485)
- sulforaphane inhibits the reaction [Dibutyl Phthalate results in increased apoptotic process], in Testis (PMID 28295950)
- sulforaphane inhibits the reaction [[Streptozocin co-treated with Dietary Fats] results in increased apoptotic process], in Aorta (PMID 24707343)
- sulforaphane inhibits the reaction [Streptozocin results in increased apoptotic process], in Testis (PMID 24967692)
- sulforaphane results in decreased apoptotic process, in Photoreceptor Cells, Vertebrate, Cell Line (PMID 17898303)
- sulforaphane results in decreased apoptotic process, in Sertoli Cells, Cell Line, Transformed (PMID 30029485)
- [1,1-dimethylbutyl-1-deoxy-Delta(9)-THC co-treated with sulforaphane] inhibits the reaction [LEPR protein affects behavioral response to pain] (PMID 29143802)
- [JHW 015 co-treated with sulforaphane] inhibits the reaction [LEPR protein affects behavioral response to pain] (PMID 29143802)
- [Lithium co-treated with sulforaphane] inhibits the reaction [Kainic Acid results in increased cell death], in Hippocampus (PMID 18619545)
- NFE2L2 gene mutant form inhibits the reaction [[Lithium co-treated with sulforaphane] inhibits the reaction [Kainic Acid results in increased cell death]], in Hippocampus (PMID 18619545)
- NFE2L2 protein affects the reaction [sulforaphane inhibits the reaction [Oxygen results in increased cell death]], in Lung (PMID 30529165)
- sulforaphane inhibits the reaction [Oxygen results in increased cell death], in Lung (PMID 30529165)
- sulforaphane inhibits the reaction [tert-Butylhydroperoxide results in increased cell death], in Hepatocytes, Cells, Cultured (PMID 27511913)
- sulforaphane inhibits the reaction [Mechlorethamine results in decreased cell population proliferation], in Keratinocytes (PMID 26454883)
- sulforaphane inhibits the reaction [Streptozocin results in decreased cell population proliferation], in Germ Cells (PMID 24967692)
- verlukast inhibits the reaction [sulforaphane inhibits the reaction [Mechlorethamine results in decreased cell population proliferation]], in Keratinocytes (PMID 26454883)
- NFE2L2 protein affects the reaction [sulforaphane results in increased cellular detoxification of hydrogen peroxide], in Embryo, Mammalian, Fibroblasts (PMID 22308036)
- PSMB1 protein affects the reaction [sulforaphane results in increased cellular detoxification of hydrogen peroxide], in Embryo, Mammalian, Fibroblasts (PMID 22308036)
- sulforaphane results in increased cellular detoxification of hydrogen peroxide, in Embryo, Mammalian, Fibroblasts (PMID 22308036)
- sulforaphane affects the reaction [HFE protein alternative form affects the reaction [Paraquat results in decreased cellular metabolic process]], in Astrocytes, Cells, Cultured (PMID 32540480)
- sulforaphane inhibits the reaction [Cadmium results in decreased cellular metabolic process], in Testis, Cell Line, Transformed (PMID 30717178)
- sulforaphane inhibits the reaction [Cadmium results in decreased cellular metabolic process], in Sertoli Cells, Cell Line, Transformed (PMID 30029485)
- sulforaphane inhibits the reaction [Paraquat results in decreased cellular metabolic process], in Astrocytes, Cells, Cultured (PMID 32540480)
- sulforaphane results in decreased cellular response to DNA damage stimulus, in Lung (PMID 33741493)
- [sulforaphane results in decreased cellular response to DNA damage stimulus] which results in decreased abundance of 8-Hydroxy-2'-Deoxyguanosine, in Lung (PMID 33741493)
- NFE2L2 protein affects the reaction [sulforaphane results in increased chaperone-mediated autophagy], in Hepatocytes, Cells, Cultured (PMID 29950142)
- sulforaphane results in increased chaperone-mediated autophagy, in Hepatocytes, Cells, Cultured (PMID 29950142)
- [NFE2L2 protein affects the susceptibility to sulforaphane] affects the reaction [Oxygen deficiency results in increased detection of oxidative stress], in Heart (PMID 30096613)
- sulforaphane inhibits the reaction [[Dinitrochlorobenzene results in increased detection of oxidative stress] which results in decreased expression of CAT protein], in Skin (PMID 34651546)
- sulforaphane inhibits the reaction [[Dinitrochlorobenzene results in increased detection of oxidative stress] which results in increased abundance of 8-Hydroxy-2'-Deoxyguanosine], in Skin (PMID 34651546)
- sulforaphane inhibits the reaction [[Dinitrochlorobenzene results in increased detection of oxidative stress] which results in increased abundance of Hydrogen Peroxide], in Skin (PMID 34651546)
- sulforaphane inhibits the reaction [[Dinitrochlorobenzene results in increased detection of oxidative stress] which results in increased abundance of Malondialdehyde], in Skin (PMID 34651546)
- sulforaphane inhibits the reaction [[Methamphetamine results in increased detection of oxidative stress] which results in increased abundance of Malondialdehyde], in Kidney (PMID 37567421)
- sulforaphane inhibits the reaction [Oxygen deficiency results in increased detection of oxidative stress], in Heart (PMID 30096613)
- sulforaphane inhibits the reaction [[Dinitrochlorobenzene results in increased DNA modification] which results in increased abundance of 8-Hydroxy-2'-Deoxyguanosine], in Skin (PMID 34651546)
- sulforaphane results in increased DNA repair, in Liver (PMID 33741493)
- sulforaphane inhibits the reaction [Dinitrochlorobenzene results in increased eosinophil homeostasis], in Skin (PMID 34651546)
- NFE2L2 protein affects the reaction [sulforaphane promotes the reaction [Oxygen results in increased glutathione biosynthetic process]], in Lung (PMID 30529165)
- sulforaphane affects the reaction [NFE2L2 protein affects glutathione biosynthetic process], in Lung (PMID 30529165)
- sulforaphane inhibits the reaction [Dibutyl Phthalate results in decreased glutathione biosynthetic process], in Testis (PMID 28295950)
- sulforaphane promotes the reaction [Oxygen results in increased glutathione biosynthetic process], in Lung (PMID 30529165)
- sulforaphane affects glutathione metabolic process, in Testis, Cell Line, Transformed (PMID 30717178)
- [sulforaphane affects glutathione metabolic process] which results in increased abundance of Glutathione, in Testis, Cell Line, Transformed (PMID 30717178)
- [sulforaphane co-treated with Acetaminophen] affects glutathione metabolic process, in Liver (PMID 37598316)
- sulforaphane inhibits the reaction [[Cadmium affects glutathione metabolic process] which results in decreased abundance of Glutathione], in Testis, Cell Line, Transformed (PMID 30717178)
- sulforaphane inhibits the reaction [Cadmium results in decreased glutathione peroxidase activity], in Testis, Cell Line, Transformed (PMID 30717178)
- sulforaphane results in increased glutathione peroxidase activity, in Testis, Cell Line, Transformed (PMID 30717178)
- [NFE2L2 protein affects the susceptibility to sulforaphane] affects the reaction [Oxygen deficiency affects heart contraction], in Heart Ventricles (PMID 30096613)
- sulforaphane affects the reaction [MT1 protein affects the reaction [Oxygen deficiency affects heart contraction]], in Heart Ventricles (PMID 30096613)
- sulforaphane affects the reaction [MT2 protein affects the reaction [Oxygen deficiency affects heart contraction]], in Heart Ventricles (PMID 30096613)
- sulforaphane inhibits the reaction [AKT2 protein affects the reaction [Paraquat affects heart contraction]], in Myocytes, Cardiac (PMID 28115273)
- sulforaphane inhibits the reaction [Oxygen deficiency affects heart contraction], in Heart Ventricles (PMID 30096613)
- sulforaphane affects the reaction [1,2-Dimethylhydrazine affects histone deacetylase activity], in Colon (PMID 26388957)
- sulforaphane inhibits the reaction [Ethanol results in increased histone H3 deacetylation], in Neural Crest, Cell Line (PMID 29069573)
- sulforaphane results in decreased histone H3 deacetylation, in Neural Crest, Cell Line (PMID 29069573)
- sulforaphane affects the reaction [1,2-Dimethylhydrazine affects histone H4 acetylation], in Colon (PMID 26388957)
- sulforaphane inhibits the reaction [[Trichloroethylene results in decreased tolerance induction to self antigen] which results in increased immunoglobulin mediated immune response], in Serum (PMID 33007382)
- sulforaphane inhibits the reaction [[[Trichloroethylene results in increased abundance of 4-hydroxy-2-nonenal] which results in increased protein modification process] which results in increased immunoglobulin mediated immune response], in Serum (PMID 33007382)
- sulforaphane inhibits the reaction [[[[Trichloroethylene results in increased abundance of 4-hydroxy-2-nonenal] which results in increased protein modification process] which results in increased immunoglobulin mediated immune response] which results in increased abundance of Antigen-Antibody Complex], in Serum (PMID 33007382)
- sulforaphane inhibits the reaction [macrophage stimulatory lipopeptide 2 results in increased inflammatory response], in Lung (PMID 30965051)
- tin protoporphyrin IX inhibits the reaction [sulforaphane inhibits the reaction [macrophage stimulatory lipopeptide 2 results in increased inflammatory response]], in Lung (PMID 30965051)
- sulforaphane inhibits the reaction [Cadmium results in increased lactate dehydrogenase activity], in Testis, Cell Line, Transformed, Extracellular Fluid (PMID 30717178)
- sulforaphane inhibits the reaction [Cadmium results in increased lactate dehydrogenase activity], in Sertoli Cells, Cell Line, Transformed (PMID 30029485)
- sulforaphane results in decreased lactate dehydrogenase activity, in Sertoli Cells, Cell Line, Transformed (PMID 30029485)
- sulforaphane results in decreased lactate dehydrogenase activity, in Testis, Cell Line, Transformed, Extracellular Fluid (PMID 30717178)
- NFE2L2 protein affects the reaction [sulforaphane inhibits the reaction [Oxygen results in increased leukocyte migration involved in inflammatory response]], in Lung, Neutrophils (PMID 30529165)
- sulforaphane affects the reaction [NFE2L2 protein affects the reaction [Oxygen results in increased leukocyte migration involved in inflammatory response]], in Lung, Neutrophils (PMID 30529165)
- sulforaphane inhibits the reaction [macrophage stimulatory lipopeptide 2 results in increased leukocyte migration involved in inflammatory response], in Lung (PMID 30965051)
- sulforaphane inhibits the reaction [Oxygen results in increased leukocyte migration involved in inflammatory response], in Lung, Neutrophils (PMID 30529165)
- tin protoporphyrin IX inhibits the reaction [sulforaphane inhibits the reaction [macrophage stimulatory lipopeptide 2 results in increased leukocyte migration involved in inflammatory response]], in Lung (PMID 30965051)
- NFE2L2 protein affects the reaction [sulforaphane inhibits the reaction [Oxygen results in increased lipid catabolic process]], in Lung (PMID 30529165)
- [NFE2L2 protein affects the susceptibility to sulforaphane] affects the reaction [Oxygen deficiency results in increased lipid catabolic process], in Heart (PMID 30096613)
- [NFE2L2 protein affects the susceptibility to sulforaphane] which affects lipid catabolic process, in Lung (PMID 30529165)
- sulforaphane inhibits the reaction [Carbon Tetrachloride results in increased lipid catabolic process], in Liver (PMID 29964319)
- sulforaphane inhibits the reaction [Dibutyl Phthalate results in increased lipid catabolic process], in Testis (PMID 28295950)
- sulforaphane inhibits the reaction [Oxygen deficiency results in increased lipid catabolic process], in Heart (PMID 30096613)
- sulforaphane inhibits the reaction [Oxygen results in increased lipid catabolic process], in Lung (PMID 30529165)
- sulforaphane inhibits the reaction [bisphenol A results in increased lipid droplet formation], in Liver (PMID 36670177)
- sulforaphane affects lipid oxidation, in Sertoli Cells, Cell Line, Transformed (PMID 30029485)
- [sulforaphane affects lipid oxidation] which results in decreased abundance of Malondialdehyde, in Sertoli Cells, Cell Line, Transformed (PMID 30029485)
- sulforaphane inhibits the reaction [Acetaminophen results in increased lipid oxidation], in Liver, Hepatocytes (PMID 25818464)
- sulforaphane inhibits the reaction [AGT protein modified form results in increased lipid oxidation], in Heart (PMID 29353218)
- sulforaphane inhibits the reaction [[AGT protein modified form results in increased lipid oxidation] which results in increased abundance of 4-hydroxy-2-nonenal], in Heart (PMID 29353218)
- sulforaphane inhibits the reaction [[Cadmium results in increased lipid oxidation] which results in increased secretion of Malondialdehyde], in Testis, Cell Line, Transformed (PMID 30717178)
- sulforaphane inhibits the reaction [Dextromethorphan results in increased locomotion involved in locomotory behavior] (PMID 34740715)
- [sulforaphane results in increased positive regulation of oxidoreductase activity] which results in increased NAD(P)H dehydrogenase (quinone) activity, in Hepatocytes, Cell Line, Tumor (PMID 31299238)
- sulforaphane inhibits the reaction [Acetaminophen results in increased necrotic cell death], in Liver (PMID 37598316)
- sulforaphane results in increased negative regulation of mitotic cell cycle, in Liver, Cell Line, Tumor (PMID 26623679)
- 2-(4-morpholinyl)-8-phenyl-4H-1-benzopyran-4-one inhibits the reaction [sulforaphane results in increased negative regulation of protein localization to nucleus], in Myocytes, Cardiac, Cells, Cultured (PMID 29353218)
- 2-(4-morpholinyl)-8-phenyl-4H-1-benzopyran-4-one inhibits the reaction [[sulforaphane results in increased negative regulation of protein localization to nucleus] which affects the localization of FYN protein], in Myocytes, Cardiac, Cells, Cultured (PMID 29353218)
- Nitroprusside inhibits the reaction [sulforaphane results in increased negative regulation of protein localization to nucleus], in Myocytes, Cardiac, Cells, Cultured (PMID 29353218)
- Nitroprusside inhibits the reaction [[sulforaphane results in increased negative regulation of protein localization to nucleus] which affects the localization of FYN protein], in Myocytes, Cardiac, Cells, Cultured (PMID 29353218)
- sulforaphane results in increased negative regulation of protein localization to nucleus, in Heart (PMID 29353218)
- sulforaphane results in increased negative regulation of protein localization to nucleus, in Myocytes, Cardiac, Cells, Cultured (PMID 29353218)
- [sulforaphane results in increased negative regulation of protein localization to nucleus] which affects the localization of FYN protein, in Heart (PMID 29353218)
- [sulforaphane results in increased negative regulation of protein localization to nucleus] which affects the localization of FYN protein, in Myocytes, Cardiac, Cells, Cultured (PMID 29353218)
- sulforaphane affects nuclear chromosome segregation, in Liver, Cell Line, Tumor (PMID 26623679)
- sulforaphane inhibits the reaction [Acetaminophen results in increased positive regulation of apoptotic process], in Liver, Hepatocytes (PMID 25818464)
- sulforaphane inhibits the reaction [sodium arsenite results in increased positive regulation of autophagosome assembly], in Kidney, Cell Line (PMID 23589329)
- sulforaphane inhibits the reaction [sodium arsenite results in decreased positive regulation of autophagosome maturation], in NIH 3T3 Cells (PMID 23589329)
- sulforaphane results in increased positive regulation of cell death, in Microglia, Cell Line (PMID 23942037)
- sulforaphane results in increased positive regulation of cell population proliferation, in Hepatocytes, Cell Line, Tumor (PMID 28733231)
- NFE2L2 gene mutant form inhibits the reaction [sulforaphane inhibits the reaction [AGT protein modified form results in increased positive regulation of collagen biosynthetic process]], in Heart (PMID 29353218)
- sulforaphane inhibits the reaction [AGT protein modified form results in increased positive regulation of collagen biosynthetic process], in Heart (PMID 29353218)
- sulforaphane inhibits the reaction [Ethanol results in increased positive regulation of cysteine-type endopeptidase activity involved in execution phase of apoptosis], in Neural Crest, Cell Line (PMID 29069573)
- sulforaphane inhibits the reaction [Acetaminophen results in decreased positive regulation of glutathione biosynthetic process], in Liver, Hepatocytes (PMID 25818464)
- sulforaphane inhibits the reaction [Ethanol results in increased positive regulation of histone deacetylase activity], in Neural Crest, Cell Line (PMID 29069573)
- sulforaphane inhibits the reaction [Lipopolysaccharides results in increased positive regulation of nitric oxide biosynthetic process], in Microglia, Cell Line (PMID 23942037)
- sulforaphane results in increased positive regulation of oxidoreductase activity, in Hepatocytes, Cell Line, Tumor (PMID 31299238)
- sulforaphane inhibits the reaction [AGT protein modified form results in increased positive regulation of protein localization to nucleus], in Heart (PMID 29353218)
- sulforaphane inhibits the reaction [[AGT protein modified form results in increased positive regulation of protein localization to nucleus] which affects the localization of FYN protein], in Heart (PMID 29353218)
- sulforaphane inhibits the reaction [Acetaminophen results in increased positive regulation of reactive oxygen species biosynthetic process], in Liver, Hepatocytes (PMID 25818464)
- sulforaphane promotes the reaction [NFE2L2 protein results in increased positive regulation of transcription from RNA polymerase II promoter in response to oxidative stress], in Prostate, Cell Line, Tumor (PMID 29228771)
- sulforaphane results in increased proteasome core complex, in Embryo, Mammalian, Fibroblasts (PMID 22308036)
- sulforaphane inhibits the reaction [[Trichloroethylene results in increased abundance of 4-hydroxy-2-nonenal] which results in increased protein modification process], in Serum (PMID 33007382)
- NFE2L2 protein affects the reaction [sulforaphane inhibits the reaction [Oxygen results in increased protein oxidation]], in Lung (PMID 30529165)
- [NFE2L2 protein affects the susceptibility to sulforaphane] which affects protein oxidation, in Lung (PMID 30529165)
- sulforaphane inhibits the reaction [AGT protein modified form results in increased protein oxidation], in Heart (PMID 29353218)
- sulforaphane inhibits the reaction [Oxygen results in increased protein oxidation], in Lung (PMID 30529165)
- sulforaphane inhibits the reaction [Trichloroethylene results in increased protein oxidation], in Serum (PMID 33007382)
- sulforaphane inhibits the reaction [Dibutyl Phthalate results in increased reactive oxygen species biosynthetic process], in Testis (PMID 28295950)
- sulforaphane inhibits the reaction [[Cadmium results in increased reactive oxygen species metabolic process] which results in increased abundance of Reactive Oxygen Species], in Testis, Cell Line, Transformed (PMID 30717178)
- sulforaphane results in increased reactive oxygen species metabolic process, in Testis, Cell Line, Transformed (PMID 30717178)
- [sulforaphane results in increased reactive oxygen species metabolic process] which results in increased abundance of Reactive Oxygen Species, in Testis, Cell Line, Transformed (PMID 30717178)
- [Lithium co-treated with sulforaphane] inhibits the reaction [Kainic Acid results in increased response to oxidative stress], in Hippocampus (PMID 18619545)
- NFE2L2 gene mutant form inhibits the reaction [[Lithium co-treated with sulforaphane] inhibits the reaction [Kainic Acid results in increased response to oxidative stress]], in Hippocampus (PMID 18619545)
- sulforaphane inhibits the reaction [Busulfan affects spermatogenesis], in Testis (PMID 32416107)
- sulforaphane inhibits the reaction [Busulfan results in decreased sperm motility], in Testis (PMID 32416107)
- sulforaphane inhibits the reaction [Dibutyl Phthalate results in decreased sperm motility], in Testis (PMID 28295950)
- sulforaphane inhibits the reaction [fenamidone results in increased superoxide anion generation], in Cerebral Cortex, Neurons, Cells, Cultured (PMID 27029645)
- sulforaphane inhibits the reaction [Cadmium results in decreased superoxide dismutase activity], in Testis, Cell Line, Transformed (PMID 30717178)
- sulforaphane inhibits the reaction [Cadmium results in decreased superoxide dismutase activity], in Sertoli Cells, Cell Line, Transformed (PMID 30029485)
- sulforaphane inhibits the reaction [Carbon Tetrachloride results in decreased superoxide dismutase activity], in Liver (PMID 29964319)
- sulforaphane inhibits the reaction [Dibutyl Phthalate results in decreased superoxide dismutase activity], in Testis (PMID 28295950)
- sulforaphane inhibits the reaction [Methamphetamine results in decreased superoxide dismutase activity], in Kidney (PMID 37567421)
- sulforaphane results in increased superoxide dismutase activity, in Testis, Cell Line, Transformed (PMID 30717178)
- sulforaphane results in increased superoxide dismutase activity, in Sertoli Cells, Cell Line, Transformed (PMID 30029485)
- sulforaphane inhibits the reaction [Dibutyl Phthalate results in decreased testosterone biosynthetic process], in Testis (PMID 28295950)
- sulforaphane inhibits the reaction [Dibutyl Phthalate results in decreased testosterone biosynthetic process], in Plasma (PMID 28295950)
- sulforaphane inhibits the reaction [Cadmium results in decreased testosterone secretion], in Testis, Cell Line, Transformed (PMID 30717178)
- sulforaphane inhibits the reaction [Trichloroethylene results in decreased tolerance induction to self antigen], in Serum (PMID 33007382)
